SynGO synapse annotation of Kcnc1
Organism: Rattus norvegicus
Type: Gene Ontology causal activity model
Rationale: Immunostaining in Calyx in wistar Rats. 22/1/2017 Pim: -Fig.5 bargraph: synaptophysin-colocalized Kv signal is regarded as presynaptic localization. The remaining signal (exlcluding the nucleus) is caused by Kv localized to the soma of MNTB cells; for the calyx of held these are considered to represent postsynaptic Kv channels. [see: http://www.nature.com/neuro/journal/v8/n4/images/nn0405-402-F1.gif] -"Intrinsic component ..." element derived from the TM domains of the Kv channel subunit.. Experimental description: MM: Immunocytochemistry. Wistar rats (13-15 d old) were anesthetized with Nembutal and transcardially perfused with a fixative (4% parafor- maldehyde and 0.1% picric acid in 0.1 M sodium phosphate, pH 7.4). After fixation, rats were decapitated, and tissue blocks of the brainstem including the MNTB region were removed for postfixation for 1 d at 4°C

Annotated activities:
1. activity of Kcnc1 [confocal microscopy, immunodetection assay: PMID 14614103]
   occurs in: postsynaptic membrane (part of calyx of Held) [PMID 14614103]

Gene products: Kcnc1